Summary of regulatory relationships among genes controlling protein phospho-modulation at egg activation
Phospho-Regulation Pathways During Egg Activation in Drosophila melanogaster. Amber R. Krauchunas, et al. Genetics. 2013 Sep;195(1):171-180. PMC3761299, F5

Summary of regulatory relationships among genes controlling protein phospho-modulation at egg activation. The relationships between gene activities and protein phosphorylation observed in our study are summarized; dashed arrows represent genetic interactions but do not necessarily imply a direct effect. The arrow between prage and cortex is fainter to indicate less certainty about their interaction, although data in this article suggest such an interaction. Our results show that sarah (a calcineurin regulator) and calcineurin act in a single pathway with cortex; prage acts downstream or in a parallel pathway. The subsets of proteins whose phosphorylation state is regulated by each of these genes/pathways are indicated in boxes.

Candidate Drosophila melanogaster genes, from OCR of the figure and alias matching: Apc, prage, gnu, Spindly
